dexamethasone oxetanone
organism not stated, Comparative Toxicogenomics Database, MeSH C041706

Interactions in context:
- dexamethasone oxetanone binds to and results in decreased activity of NR3C1 protein (PMID 15736964)
